galactoside O-acetyltransferase
Rhea reaction RHEA:15713

Enzyme classification: EC 2.3.1.18, galactoside O-acetyltransferase
Equation: a beta-D-galactoside + acetyl-CoA = a 6-acetyl-beta-D-galactoside + CoA
Participants:
- a beta-D-galactoside [β-D-galactoside]: CHEBI:28034; formula C6H11O6R, charge 0; SMILES [1*]O[C@@H]1O[C@H](CO)[C@H](O)[C@H](O)[C@H]1O
- acetyl-CoA [acetyl-CoA(4−)]: CHEBI:57288; formula C23H34N7O17P3S, charge -4; SMILES CC(=O)SCCNC(=O)CCNC(=O)[C@H](O)C(C)(C)COP(=O)([O-])OP(=O)([O-])OC[C@H]1O[C@@H](n2cnc3c(N)ncnc32)[C@H](O)[C@@H]1OP(=O)([O-])[O-]
- a 6-acetyl-beta-D-galactoside [6-O-acetyl-β-D-galactoside]: CHEBI:28250; formula C8H13O7R, charge 0; SMILES [1*]O[C@@H]1O[C@H](COC(C)=O)[C@H](O)[C@H](O)[C@H]1O
- CoA [coenzyme A(4−)]: CHEBI:57287; formula C21H32N7O16P3S, charge -4; SMILES CC(C)(COP(=O)([O-])OP(=O)([O-])OC[C@H]1O[C@@H](n2cnc3c(N)ncnc32)[C@H](O)[C@@H]1OP(=O)([O-])[O-])[C@@H](O)C(=O)NCCC(=O)NCCS
Reaction SMILES (left to right): [1*]O[C@@H]1O[C@H](CO)[C@H](O)[C@H](O)[C@H]1O.CC(=O)SCCNC(=O)CCNC(=O)[C@H](O)C(C)(C)COP(=O)([O-])OP(=O)([O-])OC[C@H]1O[C@@H](N2C=NC3=C2N=CN=C3N)[C@H](O)[C@@H]1OP(=O)([O-])[O-]>>[1*]O[C@@H]1O[C@H](COC(C)=O)[C@H](O)[C@H](O)[C@H]1O.CC(C)(COP(=O)([O-])OP(=O)([O-])OC[C@H]1O[C@@H](N2C=NC3=C2N=CN=C3N)[C@H](O)[C@@H]1OP(=O)([O-])[O-])[C@@H](O)C(=O)NCCC(=O)NCCS
Status: approved, chemically balanced.
Gene Ontology function: GO:0008870 galactoside O-acetyltransferase activity
Cross-references: EcoCyc GALACTOACETYLTRAN-RXN; MetaCyc GALACTOACETYLTRAN-RXN; KEGG R02616

Enzymes curated in Swiss-Prot (2 proteins, 2 organisms):
- Escherichia coli (strain K12): lacA, Galactoside O-acetyltransferase (P07464; experimental; PMID:14009486, PMID:4630409)
- Lactococcus lactis subsp. lactis (strain IL1403) (Streptococcus lactis): lacA, Galactoside O-acetyltransferase (P52984; by similarity)

Literature: PMID:14009486, PMID:14085376
